Regulated entity: FMNL2
Type: protein
Organism: Homo sapiens
Identifier: Q96PY5
Protein name: Formin-like protein 2

Curated causal relations that act on it:
CDK1 (Cyclin-dependent kinase 1) up-regulates the activity of FMNL2 by phosphorylation at Ser1016 (MEQQDPKsPSHKSKR).
  Evidence (PMID 29930204; Homo sapiens, HeLa cell): In this study we have identified the formin FMNL2 as a novel substrate for CDK1 that plays a role in maintaining adhesion complexes and facilitates cell cycle–dependent changes in adhesion complexes. Knockdown of FMNL2 or expression of a nonphosphorylatable S1016A mutant resulted in the loss of adhesion complexes and stress fibers within the cell body, with peripheral structures being maintained.

PRKCA (Protein kinase C alpha type) up-regulates the activity of FMNL2 by phosphorylation at Ser1072 (ARTAKRGsRFFCEPV).
  Evidence (PMID 26256210; Homo sapiens): In contrast, endogenous FMNL2 or FMNL2-GFP remained membrane associated, arguing that PKCalpha activation triggers FMNL2 relocation into intracellular membranes. We demonstrate that PKCalpha phosphorylates the FMNL2 C terminus to control its localization and autoinhibition, thus uncovering a mode of formin activation by PKCs.
  Evidence (PMID 26256210; in vitro; done): PKCα associates with and phosphorylates FMNL2 at S1072 within its Diaphanous autoregulatory region, leading to the release of formin autoinhibition.